Pathway figure: Organ-specific metabolic pathways distinguish prediabetes, type 2 diabetes, and normal tissues
Paper: Organ-specific metabolic pathways distinguish prediabetes, type 2 diabetes, and normal tissues. Klev Diamanti, et al. Cell Rep Med. 2022 Oct 18;3(10):100763. PMC9589007, F7
Possible Homo sapiens genes, matched automatically to the figure's text: CFH, CFI, CFHR4, CD59, CLU, VTN, C5, IGHG4, IGHG1, IGHG2, IGKV1-5, IGKV4-1, IGKV3D-20, IGLC2, IGKV3-20, IGKV1-8, IGKV1-6, IGKV1-9, CFHR1, CFHR3, CFHR2, F2, IGLV6-57, IGLV3-25, IGLV1-47, CD55, CD46, CR1, CFB, CFD, CFHR5, C6, C9, C1QA, C1QB, C1QC, CD81, C8A, C8B, C8G, C1R, C1S, SERPING1, C2, C4BPA, C4BPB, MBL2, MASP1, MASP2, CPN1, C4A, CPB2, FCN2, FCN3, PROS1, CPN2, CTRL
Possible Mus musculus genes, matched automatically to the figure's text: Cfh, Cfi, Cfhr4, C3, Clu, Vtn, Ighg1, Igk-V5, Igk-V2, Igk-V1, Igk-V4, Iglc2, Igk-V8, Igk-V9, Igk-V11, Igk-V10, Igk-V20, Igk-V15, Igk-V14, Igk-V19, Cfhr1, Cfhr3, Cfhr2, F2, Iglv3, Cd55, Cd46, Cfb, Cfd, C6, C9, C1qa, C1qb, C1qc, Cd81, C8a, C8b, C8g, Serping1, C2, Mbl2, Masp1, Masp2, Cpn1, C4a, Cpb2, Pros1, Cpn2, Pd, Ctrl

Caption: Biological pathway of complement cascadePathway visualization based on Reactome and complemented with details from KEGG and the literature. Tiles illustrate log-fold change values of PD compared with CTRL in liver (left-hand side of tile) and pancreatic islets (right-hand side of tile). Proteins leading the increase of the pathway are marked as driving and are shown in black font and colored tiles. Proteins participating in the pathway and identified from MS proteomics, but not marked as leading edges, are in white tiles, while those in gray were not identified in this analysis.
